Relations of Homo sapiens DES in PhosphoSitePlus, through Pathway Commons

DES has its phosphorylation controlled by AURKB [PMID 12686604, 23312004, 24275569, 24670416]; GSK3A [PMID 19764811, 20166139, 23312004, 24275569, 24413773, 24670416 and 3 more]; GSK3B [PMID 19764811, 20166139, 23312004, 24275569, 24413773, 24670416 and 3 more]; PRKACA [PMID 12686604, 24275569]; ROCK1 [PMID 12686604, 23312004, 24275569, 24670416].